linoleate biosynthesis I (plants)

Organism: Arabidopsis thaliana
Source: AraCyc PMN 17

Steps:
1. oleoyl-CoA + a glycerolipid <=> a [glycerolipid]-oleate + coenzyme A (EC 2.3.1.23; RXN-9670)
   enzyme: lysophospholipid oleoyltransferase, encoded by LPLAT1 (AT1G12640); evidence: PMID 18154737, 22233193, 24189065. Note: Acyl-CoA:lysophospholipid acyltransferase (LPLAT) enzymes have central roles in acyl editing of phospholipids. These enzymes catalyze acyl exchange between acyl-CoA and position sn-2 of several phospholipids. The LPLAT1 gene of Arabidopsis thaliana encodes an enzyme that interacts with several phopholipids, including sn-phosphatidylcholin (PC), phosphatidylethanolamine (PE), and phosphatidylserine (PS) [PMID 18154737]. It can also interact with phosphatidylglycerol (PG) in vitro [PMID 22233193]. In the forward reaction the enzyme incorporates acyl-CoAs into lysophospholipids, where they are often subject to further desaturation. In the reverse direction the enzyme releases the polyunsaturated acyl-CoAs, enabling their incorporation into diacylglycerol and triacylglycerol via the Kennedy pathway. The forward reaction involves the breaking of a thioester bond and forming an oxygen ester, and is strongly exothermic. Thus equilibrium of the LPCAT reaction favors the forward direction, and the reverse reaction requires that the pool sizes of acyl-CoAs is very small. The LPLAT1 gene of Arabidopsis thaliana was cloned and expressed in yeast and characterized biochemically in microsomal preparations of the cells [PMID 24189065]. In the forward direction the enzyme showed a preference for C18-unsaturated acyl-CoAs, and was able to acylate both sn positions of PC, with a preference for the sn-2 position. When acting in the reverse direction, the enzyme had similar activity with sn-2-bound oleoyl, linoleoyl, and linolenoyl groups. It catalyzed the removal of a ricinoleoyl group 4–6-fold faster [PMID 24189065].
2. a [glycerolipid]-oleate + 2 reduced ferredoxin [iron-sulfur] cluster + dioxygen + 2 H+ => a [glycerolipid]-linoleate + 2 oxidized ferredoxin [iron-sulfur] cluster + 2 H2O (EC 1.14.19.23; RXN-16036)
   no enzyme is linked to this step in the database
3. a [glycerolipid]-oleate + 2 ferrocytochrome b5 + dioxygen + 2 H+ => a [glycerolipid]-linoleate + 2 ferricytochrome b5 + 2 H2O (EC 1.14.19.22; RXN-9669)
   enzyme: omega-6-oleate desaturase, encoded by fad2 (AT3G12120), fad6 (AT4G30950)
   follows step 1
4. a [glycerolipid]-linoleate + coenzyme A => linoleoyl-CoA + a glycerolipid (EC 2.3.1.23; RXN-16045)
   enzyme: lysophospholipid linoleoyltransferase, encoded by LPLAT1 (AT1G12640); evidence: PMID 18154737, 22233193, 24189065. Note: Acyl-CoA:lysophospholipid acyltransferase (LPLAT) enzymes have central roles in acyl editing of phospholipids. These enzymes catalyze acyl exchange between acyl-CoA and position sn-2 of several phospholipids. The LPLAT1 gene of Arabidopsis thaliana encodes an enzyme that interacts with several phopholipids, including sn-phosphatidylcholin (PC), phosphatidylethanolamine (PE), and phosphatidylserine (PS) [PMID 18154737]. It can also interact with phosphatidylglycerol (PG) in vitro [PMID 22233193]. In the forward reaction the enzyme incorporates acyl-CoAs into lysophospholipids, where they are often subject to further desaturation. In the reverse direction the enzyme releases the polyunsaturated acyl-CoAs, enabling their incorporation into diacylglycerol and triacylglycerol via the Kennedy pathway. The forward reaction involves the breaking of a thioester bond and forming an oxygen ester, and is strongly exothermic. Thus equilibrium of the LPCAT reaction favors the forward direction, and the reverse reaction requires that the pool sizes of acyl-CoAs is very small. The LPLAT1 gene of Arabidopsis thaliana was cloned and expressed in yeast and characterized biochemically in microsomal preparations of the cells [PMID 24189065]. In the forward direction the enzyme showed a preference for C18-unsaturated acyl-CoAs, and was able to acylate both sn positions of PC, with a preference for the sn-2 position. When acting in the reverse direction, the enzyme had similar activity with sn-2-bound oleoyl, linoleoyl, and linolenoyl groups. It catalyzed the removal of a ricinoleoyl group 4–6-fold faster [PMID 24189065].
   follows step 2

Genes (4): LPLAT1, FAD2, FAD6, FdC1

Identifier: PWY-5995
Pathway class: Linoleate Biosynthesis
Linked pathways: oleate -> oleate biosynthesis I (plants)
References: PMID 7846158, 10677432, 11607123

Summary:
Supporting evidence for this pathway in Arabidopsis thaliana col: This pathway is on the list of Common Viridiplantae Pathways (CVP) generated for the COMET project, which includes pathways that are thought to be present in all or most Viridiplantae species including algae. All UPP pathways are automatically imported into databases regardless of Pathologic predictions. Summary from MetaCyc: General Background linoleate is a polyunsaturated fatty acid that is abundant in many vegetable oils, especially safflower and sunflower oils. It is an essential dietary requirement for all mammals, that lack the Δ12 desaturase that produces it. A few animals are able to synthesize linoleate, as described in linoleate biosynthesis II (animals). Linoleate is an ω-6 fatty acid, referring to the position of the first double bond from the methyl end of the fatty acid. In all plant tissues, the major glycerolipids are first synthesized using only palmitoyl (16:0) and oleoyl (18:1) acyl groups, the products of plastidic saturated fatty acid synthesis (see palmitate biosynthesis II (type II fatty acid synthase), stearate biosynthesis II (bacteria and plants) and oleate biosynthesis I (plants)). Subsequent desaturation of the fatty acids to the highly unsaturated forms typical of the membranes of plant cells is carried while they are already attached to lipids. About This Pathway Most of the oleoyl-[acp] is released from the [acp]-moiety and exported from the plastid to the endoplasmic reticulum (ER), and is converted to oleoyl-CoA in the process by the plastidic Long chain acyl-CoA synthetase 9, chloroplastic. The oleoyl-CoA is incorporated into lipids, forming phosphatidylglycerols, diglycerides, and phosphatidylcholines. Further desaturation of the oleoyl groups to linoleoyl groups in the ER occurrs while incorporated into lipids, and is catalyzed by EC 1.14.19.22|, encoded by the fad2 gene. A smaller portion of the oleoyl-[acp] molecules can be incorporated into phosphatidylglycerols and diglycerides within the chloroplast. In this case, the desaturation to a [glycerolipid]-linoleate occurs by a plastidic desaturase (EC 1.14.19.23), which is encoded by the G-10795 gene. Envelope membranes isolated from chloroplasts of spinach (Spinacia oleracea) could desaturate oleoyl groups in monogalactosyl diacylglycerol to linoleoyl groups. The desaturation required NADPH in combination with ferredoxin, and was also observed with other biosynthetic intermediates such as phosphatidates [PMID 11607123].
